(1R,6S)-6-Amino-5-oxocyclohex-2-ene-1-carboxylate (cpd21073) in ModelSEED biochemistry

formula C7H9NO3, charge 0, mass 155.0; SMILES [NH3+][C@@H]1C(=O)CC=C[C@H]1C(=O)[O-]; InChIKey AQGCSVBPRRQXIN-XINAWCOVSA-N

Synonyms: (1R,6S)-6-amino-5-oxocyclohex-2-ene-1-carboxylic acid zwitterion; (1R,6S)-6-ammonio-5-oxocyclohex-2-ene-1-carboxylate

KEGG C19831; MetaCyc CPD-9521; ChEBI 60862

Formed in:
- trans-2,3-dihydro-3-hydroxyanthranilic acid <=> (1R,6S)-6-Amino-5-oxocyclohex-2-ene-1-carboxylate (rxn16553, EC 5.3.3.17)
Consumed in:
- 2 (1R,6S)-6-Amino-5-oxocyclohex-2-ene-1-carboxylate => 2 H2O + 2 H+ + (1R,6R)-1,2,5,5a,6,7-hexahydrophenazine-1,6-dicarboxylate (rxn25317, EC 2.5.1.-)
- 2 (1R,6S)-6-Amino-5-oxocyclohex-2-ene-1-carboxylate <=> H2O + H+ + (1R,5aS,6R)-4a-hydroxy-1,4,4a,5,5a,6,9,10a-octahydrophenazine-1,6-dicarboxylate (rxn41537)